muropeptide degradation

Organism: Escherichia coli K-12 MG1655
Source: EcoCyc 27.1

Identifier: PWY0-1546
Pathway class: Polymeric Compounds Degradation
Linked pathways: L-alanyl-γ-D-glutamyl-meso-2,6-diaminopimeloyl-D-alanine -> ATP [in] + L-alanyl-γ-D-glutamyl-meso-diaminopimelate [out] + H2O [in] => L-alanyl-γ-D-glutamyl-meso-diaminopimelate [in] + ADP [in] + phosphate [in] + H+ [in]

Summary:
E. coli reutilizes most of the products of peptidoglycan turnover [PMID 2858468]. However, the complete degradation of muropeptides to its component amino acids, shown here, constitutes only a minor pathway. Most of the murein tripeptide is utilized by Mpl to form the peptidoglycan biosynthesis intermediate UDP-MurNAc-tripeptide.

Review: [PMID 18535144]

Reaction steps:
1. L-alanyl-γ-D-glutamyl-meso-2,6-diaminopimeloyl-D-alanine + H2O => L-alanyl-γ-D-glutamyl-meso-diaminopimelate + D-alanine (EC 3.4.17.13; RXN0-5227; location: periplasmic space (sensu Gram-negative Bacteria), cytosol)
   enzyme: L,D-carboxypeptidase, encoded by ldcA (b1192); evidence: experimental, PMID 10428950, 16251288, 34933456
2. L-alanyl-γ-D-glutamyl-meso-diaminopimelate + H2O => L-alanyl-D-glutamate + meso-diaminopimelate (RXN0-961)
   enzyme: murein tripeptide amidase, encoded by mpaA (b1326); inhibited by EDTA; Km L-alanyl-γ-D-glutamyl-meso-diaminopimelate 410 µM; kcat L-alanyl-γ-D-glutamyl-meso-diaminopimelate 38.3 /s; evidence: experimental, PMID 12511517, 22970852. Note: The enzyme has extremely low, but detectable activity with L-Ala-γ-D-Glu-L-Lys, MurNAc-tripeptide, and the dipeptide γ-D-Glu-meso-Dap. Murein tetrapeptide is not a substrate [PMID 22970852].
3. L-alanyl-D-glutamate <=> L-alanyl-L-glutamate (EC 5.1.1.20; RXN0-5228)
   enzyme: L-Ala-D/L-Glu epimerase, encoded by ycjG (b1325); Km L-alanyl-D-aspartate 190 µM, L-Ala-D-Gln 1800 µM, L-Ala-D-Met 690 µM, L-alanyl-D-glutamate 130 µM; kcat L-alanyl-D-glutamate 10 /s; evidence: experimental, PMID 11747447, 12859183, 16128573. Note: The kcat/KM with L-Ala-D/L-Glu as a substrate is about 10^4 M^-1 s^-1 [PMID 11747447].
4. L-alanyl-L-glutamate + H2O => L-alanine + L-glutamate (EC 3.4.13.18; RXN0-6981)
   enzyme: alanylglutamate dipeptidase, encoded by pepD (b0237); evidence: experimental, PMID 11157967

Genes (4): ldcA, mpaA, ycjG, pepD
